THBS2 (Homo sapiens): relations recorded in Comparative Toxicogenomics Database
Pathway Commons computed the links between genes from records about chemicals. Many just mean that two genes share a chemical or a treatment in the cited papers.

THBS2 has its expression controlled by NOG [PMID 27188386]; PPARA [PMID 19710929]; SETD2 [PMID 37147272]; TGFB1 [PMID 30165855].
THBS2 is affected by 17beta-estradiol [PMID 16514628, 19484750, 20226447, 22574217, 23144751, 30165855 and 1 more]; 3-Nitrobenzanthrone [PMID 34036453]; 3-methylcholanthrene [PMID 20348232]; Aflatoxin B2 alpha [PMID 30157460]; CGP 52608 [PMID 28238834]; Dasatinib [PMID 20579391]; Didecyldimethylammonium [PMID 32763356]; Lactic Acid [PMID 30851411]; S-(1,2-dichlorovinyl)-L-cysteine [PMID 35811015]; T-2 toxin [PMID 31863870]; acrylamide [PMID 32763439]; afimoxifene [PMID 16514628]; arsenite(3-) [PMID 23974009]; azathioprine [PMID 19192274]; benzo[a]pyrene [PMID 27901495, 30157460, 32234424]; bisphenol A [PMID 25594700, 26063408, 29275510, 30951980, 31601247, 31715268 and 1 more]; cadmium atom [PMID 29741670]; calcitriol [PMID 26485663]; carbamazepine [PMID 25979313]; crocidolite asbestos [PMID 37147272]; cyclosporin A [PMID 34681664]; dexamethasone [PMID 25047013]; dimethylarsinous acid [PMID 23487506]; dioxygen [PMID 26516004]; disodium selenite [PMID 18175754].
THBS2 is affected by dorsomorphin [PMID 27188386]; doxorubicin [PMID 29803840, 37062353]; entinostat [PMID 26272509, 27188386]; fulvestrant [PMID 16514628, 31601247]; ifosfamide [PMID 25596134]; lead(0) [PMID 28903495]; lipopolysaccharide [PMID 35811015]; methylarsonous acid [PMID 23487506]; methylmercury chloride [PMID 28001369, 31378766]; nickel sulfate [PMID 18832182]; panobinostat [PMID 26272509, 27188386]; permethrin [PMID 37047231]; phenylmercury acetate [PMID 26272509, 27188386]; pirinixic acid [PMID 19710929]; piroxicam [PMID 19192274]; progesterone [PMID 20226447]; quercetin [PMID 15309432]; raloxifene hydrochloride [PMID 16514628]; rotenone [PMID 29955902, 32937126]; sodium arsenite [PMID 22714537, 28589171]; sodium aurothiomalate [PMID 19192274]; temozolomide [PMID 31758290]; testosterone [PMID 33359661]; trichostatin A [PMID 24935251]; triclosan [PMID 34681664].
THBS2 is affected by valproic acid [PMID 23179753, 24383497, 24935251, 25979313, 26272509, 27188386 and 3 more]; vorinostat [PMID 27188386].
THBS2 is in a complex with AHR; RORA.